(-)-deoxypodophyllotoxin + reduced [NADPH--hemoprotein reductase] + O2 = (-)-4'-desmethyl-deoxypodophyllotoxin + formaldehyde + oxidized [NADPH--hemoprotein reductase] + H2O + H(+)
Rhea reaction RHEA:65572

Left side:
- (-)-deoxypodophyllotoxin [deoxypodophyllotoxin]: CHEBI:4429; formula C22H22O7, charge 0; SMILES COc1cc([C@@H]2c3cc4c(cc3C[C@H]3COC(=O)[C@@H]32)OCO4)cc(OC)c1OC
- reduced [NADPH--hemoprotein reductase]: GENERIC:11964; reactive part FMNH2 (CHEBI:57618)
- O2 [dioxygen]: CHEBI:15379; formula O2, charge 0; SMILES O=O
Right side:
- (-)-4'-desmethyl-deoxypodophyllotoxin [4'-demethyldeoxypodophyllotoxin]: CHEBI:1729; formula C21H20O7, charge 0; SMILES COc1cc([C@@H]2c3cc4c(cc3C[C@H]3COC(=O)[C@@H]32)OCO4)cc(OC)c1O
- formaldehyde: CHEBI:16842; formula CH2O, charge 0; SMILES C=O
- oxidized [NADPH--hemoprotein reductase]: GENERIC:11965; reactive part FMN (CHEBI:58210)
- H2O [water]: CHEBI:15377; formula H2O, charge 0; SMILES O
- H(+) [hydron]: CHEBI:15378; formula H, charge 1; SMILES [H+]
Reaction SMILES (left to right): [H][C@]12COC(=O)[C@]1([H])[C@H](C1=CC(OC)=C(OC)C(OC)=C1)C1=C(/C=C3/OCO/C3=C/1)C2.CC1=C(C)C=C2C(=C1)NC1=C(NC(=O)NC1=O)N2C[C@H](O)[C@H](O)[C@H](O)COP(=O)([O-])[O-].O=O>>[H][C@]12COC(=O)[C@]1([H])[C@H](C1=CC(OC)=C(O)C(OC)=C1)C1=C(/C=C3/OCO/C3=C/1)C2.[H]C([H])=O.CC1=C(C)C=C2C(=C1)/N=C1/C(=O)[N-]C(=O)N=C1N2C[C@H](O)[C@H](O)[C@H](O)COP(=O)([O-])[O-].[H]O[H].[H+]
Status: approved, chemically balanced.
Cross-references: MetaCyc RXN-17349

Enzymes curated in Swiss-Prot (1 proteins, 1 organisms):
- Sinopodophyllum hexandrum (Himalayan may apple) (Podophyllum hexandrum): CYP71BE54, Desmethyl-deoxy-podophyllotoxin synthase (A0A0N9HT29; physiological direction left-to-right; experimental; PMID:26359402)

Literature: PMID:26359402
